Resveratrol (part 15 of 38)
Homo sapiens, Comparative Toxicogenomics Database, MeSH D000077185

- Resveratrol inhibits the reaction [Oxygen deficiency results in increased expression of IFNA1 mRNA] (PMID 23452621)
- [Plant Extracts co-treated with Resveratrol] results in increased expression of IFNAR2 mRNA (PMID 23557933)
- [Plant Extracts co-treated with Resveratrol] results in decreased expression of IFNB1 mRNA (PMID 23557933)
- [Benzo(a)pyrene co-treated with Resveratrol] results in decreased expression of IFNG protein (PMID 24289642)
- [IL1A protein co-treated with TNF protein co-treated with IFNG protein co-treated with Resveratrol] results in increased activity of NFE2L2 protein (PMID 27818126)
- KHSRP protein promotes the reaction [Resveratrol inhibits the reaction [[IFNG protein co-treated with IL1B protein co-treated with TNF protein] results in increased expression of NOS2 mRNA]] (PMID 25352548)
- KHSRP protein promotes the reaction [Resveratrol inhibits the reaction [[IFNG protein co-treated with IL1B protein co-treated with TNF protein] results in increased expression of TNF mRNA]] (PMID 25352548)
- Resveratrol inhibits the reaction [[IFNG protein co-treated with IL1B protein co-treated with TNF protein] results in increased expression of NOS2 mRNA] (PMID 25352548)
- Resveratrol inhibits the reaction [[IFNG protein co-treated with IL1B protein co-treated with TNF protein] results in increased expression of NOS2 protein] (PMID 25352548)
- Resveratrol inhibits the reaction [[IFNG protein co-treated with IL1B protein co-treated with TNF protein] results in increased expression of TNF mRNA] (PMID 25352548)
- Resveratrol inhibits the reaction [[Lipopolysaccharides co-treated with IFNG protein] results in increased abundance of Nitric Oxide] (PMID 22698256)
- Resveratrol inhibits the reaction [[Lipopolysaccharides co-treated with IFNG protein] results in increased expression of PTGES2 protein] (PMID 15779068)
- Resveratrol inhibits the reaction [[Lipopolysaccharides co-treated with IFNG protein] results in increased expression of TNF mRNA] (PMID 15779068)
- Resveratrol inhibits the reaction [[Lipopolysaccharides co-treated with IFNG protein] results in increased expression of TNF protein] (PMID 15779068)
- Resveratrol inhibits the reaction [Lipopolysaccharides results in increased expression of IFNG protein] (PMID 24707119)
- Resveratrol inhibits the reaction [Oxygen deficiency results in increased expression of IFNG mRNA] (PMID 23452621)
- Resveratrol inhibits the reaction [[Tetradecanoylphorbol Acetate co-treated with Ionomycin] results in increased expression of IFNG protein] (PMID 16154495)
- Resveratrol inhibits the reaction [[TNF protein co-treated with IFNG protein co-treated with lipopolysaccharide, Escherichia coli O111 B4] results in increased expression of NOS2 protein] (PMID 19549798)
- Resveratrol inhibits the reaction [[TNF protein co-treated with IFNG protein co-treated with lipopolysaccharide, Escherichia coli O111 B4] results in increased expression of PTGS2 protein] (PMID 19549798)
- Resveratrol inhibits the reaction [[TNF protein co-treated with IFNG protein] results in increased phosphorylation of MAPK1 protein] (PMID 21756928)
- Resveratrol inhibits the reaction [[TNF protein co-treated with IFNG protein] results in increased phosphorylation of MAPK3 protein] (PMID 21756928)
- Resveratrol inhibits the reaction [[TNF protein co-treated with IFNG protein] results in increased phosphorylation of RELA protein] (PMID 21756928)
- [Plant Extracts co-treated with Resveratrol] results in decreased expression of IFNL2 mRNA (PMID 23557933)
- [Plant Extracts co-treated with Resveratrol] results in decreased expression of IFNL3 mRNA (PMID 23557933)
- [Coumestrol co-treated with Resveratrol] results in increased expression of IFRD2 mRNA (PMID 19167446)
- [Coumestrol co-treated with Resveratrol] results in decreased expression of IFT122 mRNA (PMID 19167446)
- [Plant Extracts co-treated with Resveratrol] results in increased expression of IFT25 mRNA (PMID 23557933)
- [Coumestrol co-treated with Resveratrol] results in decreased expression of IFT43 mRNA (PMID 19167446)
- [Plant Extracts co-treated with Resveratrol] results in increased expression of IFT46 mRNA (PMID 23557933)
- [Plant Extracts co-treated with Resveratrol] results in increased expression of IFT57 mRNA (PMID 23557933)
- [Plant Extracts co-treated with Resveratrol] results in increased expression of IFT80 mRNA (PMID 23557933)
- [Plant Extracts co-treated with Resveratrol] results in increased expression of IFT88 mRNA (PMID 23557933)
- [Plant Extracts co-treated with Resveratrol] results in decreased expression of IGDCC3 mRNA (PMID 23557933)
- Resveratrol inhibits the reaction [Glucose results in increased expression of IGF1 mRNA] (PMID 38156429)
- Resveratrol inhibits the reaction [Glucose results in increased expression of IGF1 protein] (PMID 38156429)
- Resveratrol inhibits the reaction [IGF1 protein binds to and results in increased phosphorylation of and results in increased activity of IGF1R protein] (PMID 24782617)
- Resveratrol inhibits the reaction [IGF1 protein results in increased expression of VEGFA mRNA] (PMID 15297429)
- Resveratrol inhibits the reaction [IGF1 protein results in increased expression of VEGFA protein] (PMID 15297429)
- Resveratrol inhibits the reaction [IGF1 protein results in increased phosphorylation of RPS6KB1 protein] (PMID 15297429)
- Resveratrol inhibits the reaction [IGF1 protein results in increased phosphorylation of RPS6 protein] (PMID 15297429)
- Resveratrol inhibits the reaction [bisphenol A results in increased expression of IGF1R mRNA] (PMID 23810794)
- Resveratrol inhibits the reaction [Estradiol results in increased expression of IGF1R mRNA] (PMID 18586690, 23810794)
- Resveratrol inhibits the reaction [Metribolone results in increased expression of IGF1R mRNA] (PMID 18586690)
- Estradiol promotes the reaction [Resveratrol results in decreased secretion of IGF2 protein] (PMID 16037384)
- Resveratrol inhibits the reaction [Estradiol results in increased secretion of IGF2 protein] (PMID 16037384)
- Resveratrol results in increased expression of and results in increased secretion of IGF2 protein (PMID 16037384)
- Tamoxifen inhibits the reaction [Resveratrol results in increased secretion of IGF2 protein] (PMID 16037384)
- [Plant Extracts co-treated with Resveratrol] results in decreased expression of IGF2-AS mRNA (PMID 23557933)
- [Plant Extracts co-treated with Resveratrol] results in decreased expression of IGFALS mRNA (PMID 23557933)
- [Plant Extracts co-treated with Resveratrol] results in decreased expression of IGFBP1 mRNA (PMID 23557933)
- [Plant Extracts co-treated with Resveratrol] results in decreased expression of IGFBP4 mRNA (PMID 23557933)
- Resveratrol inhibits the reaction [IL1B protein results in increased degradation of IGFBP4 protein] (PMID 16338976)
- Resveratrol inhibits the reaction [TNF protein results in increased degradation of IGFBP4 protein] (PMID 16338976)
- [Coumestrol co-treated with Resveratrol] results in decreased expression of IGFBP5 mRNA (PMID 19167446)
- [Plant Extracts co-treated with Resveratrol] results in decreased expression of IGFBPL1 mRNA (PMID 23557933)
- [Plant Extracts co-treated with Resveratrol] results in decreased expression of IGFL1 mRNA (PMID 23557933)
- [Plant Extracts co-treated with Resveratrol] results in increased expression of IGIP mRNA (PMID 23557933)
- [Plant Extracts co-treated with Resveratrol] results in increased expression of IGSF6 mRNA (PMID 23557933)
- [Plant Extracts co-treated with Resveratrol] results in decreased expression of IGSF9 mRNA (PMID 23557933)
- [Plant Extracts co-treated with Resveratrol] results in increased expression of IKBKB mRNA (PMID 23557933)
- Resveratrol inhibits the reaction [Oxygen deficiency results in increased expression of IKBKB mRNA] (PMID 23452621)
- Resveratrol inhibits the reaction [Oxygen deficiency results in increased expression of IKBKG mRNA] (PMID 23452621)
- [Plant Extracts co-treated with Resveratrol] results in decreased expression of IKZF4 mRNA (PMID 23557933)
- [Resveratrol co-treated with [Lipopolysaccharides binds to and results in increased activity of TLR4 protein]] results in decreased secretion of IL10 protein (PMID 24035785)
- [Resveratrol co-treated with TLR2 protein] results in decreased secretion of IL10 protein (PMID 24035785)
- Resveratrol inhibits the reaction [Lipopolysaccharides results in increased expression of IL10 protein] (PMID 24707119)
- Resveratrol inhibits the reaction [Lipopolysaccharides results in increased secretion of IL10 protein] (PMID 15135313)
- Resveratrol inhibits the reaction [Oxygen deficiency results in increased expression of IL10 mRNA] (PMID 23452621)
- Resveratrol promotes the reaction [7-ketocholesterol results in increased expression of IL10 protein] (PMID 24895526)
- Resveratrol inhibits the reaction [Oxygen deficiency results in increased expression of IL12A mRNA] (PMID 23452621)
- Resveratrol promotes the reaction [Lipopolysaccharides results in increased secretion of [IL12B protein co-treated with IL12A protein]] (PMID 15135313)
- Resveratrol inhibits the reaction [Oxygen deficiency results in increased expression of IL12B mRNA] (PMID 23452621)
- Resveratrol promotes the reaction [Lipopolysaccharides results in increased secretion of IL12B protein] (PMID 15135313)
- [Plant Extracts co-treated with Resveratrol] results in decreased expression of IL13 mRNA (PMID 23557933)
- Resveratrol inhibits the reaction [[Lipopolysaccharides co-treated with Nicotine] results in increased expression of IL17A mRNA] (PMID 23199342)
- [Plant Extracts co-treated with Resveratrol] results in decreased expression of IL17C mRNA (PMID 23557933)
- [Plant Extracts co-treated with Resveratrol] results in decreased expression of IL17F mRNA (PMID 23557933)
- [Coumestrol co-treated with Resveratrol] results in increased expression of IL17RB mRNA (PMID 19167446)
- Resveratrol inhibits the reaction [IL18 protein results in increased abundance of Reactive Oxygen Species] (PMID 19561311)
- Resveratrol inhibits the reaction [IL18 protein results in increased phosphorylation of and results in increased activity of MAPK1 protein] (PMID 19561311)
- Resveratrol inhibits the reaction [IL18 protein results in increased phosphorylation of and results in increased activity of MAPK3 protein] (PMID 19561311)
- Resveratrol promotes the reaction [[Lipopolysaccharides co-treated with Adenosine Triphosphate] results in increased expression of IL18 mRNA] (PMID 24149798)
- Resveratrol promotes the reaction [[Lipopolysaccharides co-treated with Adenosine Triphosphate] results in increased secretion of IL18 protein] (PMID 24149798)
- [Plant Extracts co-treated with Resveratrol] results in decreased expression of IL18BP mRNA (PMID 23557933)
- Resveratrol inhibits the reaction [Lipopolysaccharides results in increased expression of IL1A mRNA] (PMID 17929310)
- Resveratrol inhibits the reaction [Lipopolysaccharides results in increased expression of IL1A protein] (PMID 24707119)
- 6-chloro-2,3,4,9-tetrahydro-1H-carbazole-1-carboxamide inhibits the reaction [[Resveratrol results in increased activity of SIRT1 protein] inhibits the reaction [IL1B protein results in increased expression of MMP1 protein]] (PMID 20426787)
- IL1B protein results in decreased susceptibility to Resveratrol (PMID 12689943)
- [Plant Extracts co-treated with Resveratrol] results in decreased expression of IL1B mRNA (PMID 23557933)
- Resveratrol analog inhibits the reaction [Lipopolysaccharides results in increased secretion of IL1B protein] (PMID 26335192)
- [Resveratrol co-treated with nano-diamino-tetrac] results in decreased expression of IL1B mRNA (PMID 31883986)
- [Resveratrol co-treated with nano-diamino-tetrac] results in decreased expression of IL1B protein (PMID 31883986)
- [Resveratrol co-treated with Plant Extracts] inhibits the reaction [[Dietary Fats co-treated with Dietary Carbohydrates] results in increased expression of IL1B mRNA] (PMID 21289251)
- [Resveratrol co-treated with Polyphenols] inhibits the reaction [[Dietary Fats co-treated with Dietary Carbohydrates] results in increased expression of IL1B mRNA] (PMID 21289251)
- [Resveratrol co-treated with TLR5 protein] results in increased secretion of IL1B protein (PMID 24035785)
- Resveratrol inhibits the reaction [Glucose results in increased expression of IL1B protein] (PMID 39719253)
- Resveratrol inhibits the reaction [[IL1B protein co-treated with Oligomycins] affects the localization of RELA protein] (PMID 24609059)
- Resveratrol inhibits the reaction [[IL1B protein co-treated with Oligomycins] results in increased abundance of Dinoprostone] (PMID 24609059)
- Resveratrol inhibits the reaction [[IL1B protein co-treated with Oligomycins] results in increased expression of PTGS2 protein] (PMID 24609059)
- Resveratrol inhibits the reaction [IL1B protein inhibits the reaction [[TGFB3 protein co-treated with Ascorbic Acid co-treated with Dexamethasone] results in increased expression of SOX9 mRNA]] (PMID 26526931)
- Resveratrol inhibits the reaction [IL1B protein results in decreased expression of ITGB1 protein] (PMID 17404069)
- Resveratrol inhibits the reaction [IL1B protein results in increased abundance of 8-epi-prostaglandin F2alpha] (PMID 19751497)
- Resveratrol inhibits the reaction [IL1B protein results in increased abundance of Dinoprostone] (PMID 19751497)
- Resveratrol inhibits the reaction [IL1B protein results in increased abundance of Leukotriene B4] (PMID 18759268)
- Resveratrol inhibits the reaction [IL1B protein results in increased abundance of Prostaglandin D2] (PMID 19751497)
- Resveratrol inhibits the reaction [IL1B protein results in increased activity of PAPPA protein] (PMID 24781252)
- Resveratrol inhibits the reaction [IL1B protein results in increased activity of [RELA protein binds to NFKB1 protein]] (PMID 12689943)
- Resveratrol inhibits the reaction [IL1B protein results in increased cleavage of PARP1 protein] (PMID 17404069, 17959154)
- Resveratrol inhibits the reaction [IL1B protein results in increased expression of and results in increased activity of PTGS2 protein] (PMID 18759268)
- Resveratrol inhibits the reaction [[IL1B protein results in increased expression of and results in increased activity of PTGS2 protein] which results in increased chemical synthesis of Dinoprostone] (PMID 18759268)
- Resveratrol inhibits the reaction [IL1B protein results in increased expression of IL1B mRNA] (PMID 20531350, 20531350)
- Resveratrol inhibits the reaction [IL1B protein results in increased expression of IL1B protein] (PMID 17959154)
- Resveratrol inhibits the reaction [IL1B protein results in increased expression of IL6 mRNA] (PMID 20531350)
- Resveratrol inhibits the reaction [IL1B protein results in increased expression of MMP13 mRNA] (PMID 21211511, 26526931)
- Resveratrol inhibits the reaction [IL1B protein results in increased expression of MMP13 protein] (PMID 21211511)
- Resveratrol inhibits the reaction [IL1B protein results in increased expression of PAPPA mRNA] (PMID 16338976, 24781252)
- Resveratrol inhibits the reaction [IL1B protein results in increased expression of PAPPA protein] (PMID 16338976)
- Resveratrol inhibits the reaction [IL1B protein results in increased expression of PTGS2 mRNA] (PMID 18759268)
- Resveratrol inhibits the reaction [IL1B protein results in increased expression of SERPINE1 mRNA] (PMID 20531350)
- Resveratrol inhibits the reaction [IL1B protein results in increased expression of TP53 protein] (PMID 17959154)
- Resveratrol inhibits the reaction [IL1B protein results in increased secretion of Dinoprostone] (PMID 15180920)
- Resveratrol inhibits the reaction [IL1B protein results in increased secretion of IL6 protein] (PMID 20531350)
- Resveratrol inhibits the reaction [IL1B protein results in increased secretion of MMP13 protein] (PMID 18759268)
- Resveratrol inhibits the reaction [IL1B protein results in increased secretion of MMP1 protein] (PMID 18759268)
- Resveratrol inhibits the reaction [IL1B protein results in increased secretion of MMP3 protein] (PMID 18759268)
- Resveratrol inhibits the reaction [IL1B protein results in increased secretion of Reactive Oxygen Species] (PMID 17959154)
- Resveratrol inhibits the reaction [Linoleic Acids, Conjugated results in increased expression of IL1B mRNA] (PMID 18776171)
- Resveratrol inhibits the reaction [lipopolysaccharide, Escherichia coli O111 B4 results in increased expression of IL1B mRNA] (PMID 9974427)
- Resveratrol inhibits the reaction [[Lipopolysaccharides co-treated with Adenosine Triphosphate] results in increased expression of and results in increased secretion of IL1B protein] (PMID 24149798)
- Resveratrol inhibits the reaction [[Lipopolysaccharides co-treated with Adenosine Triphosphate] results in increased expression of IL1B mRNA] (PMID 24149798)
- Resveratrol inhibits the reaction [[Lipopolysaccharides co-treated with Nicotine] results in increased expression of IL1B mRNA] (PMID 23199342)
- Resveratrol inhibits the reaction [Lipopolysaccharides results in increased expression of IL1B mRNA] (PMID 38437956)
- Resveratrol inhibits the reaction [Lipopolysaccharides results in increased expression of IL1B protein] (PMID 24707119)
- Resveratrol inhibits the reaction [[nickel chloride results in increased abundance of Nickel] which results in increased expression of IL1B protein] (PMID 31943712)
- Resveratrol inhibits the reaction [Particulate Matter results in increased secretion of IL1B protein] (PMID 29781141)
- Resveratrol inhibits the reaction [Tetrachlorodibenzodioxin results in increased expression of IL1B protein] (PMID 10496962)
- Resveratrol promotes the reaction [[Lipopolysaccharides co-treated with Adenosine Triphosphate] results in increased secretion of IL1B protein] (PMID 24149798)
- Resveratrol promotes the reaction [Lipopolysaccharides results in increased secretion of IL1B protein] (PMID 15135313, 26335192)
- [Resveratrol results in increased activity of SIRT1 protein] inhibits the reaction [IL1B protein results in increased expression of MMP1 protein] (PMID 20426787)
- [Resveratrol results in increased activity of SIRT1 protein] inhibits the reaction [IL1B protein results in increased expression of MMP3 protein] (PMID 20426787)
- SIRT1 protein promotes the reaction [Resveratrol inhibits the reaction [Glucose results in increased expression of IL1B protein]] (PMID 39719253)
- Tamoxifen promotes the reaction [Resveratrol inhibits the reaction [IL1B protein results in increased secretion of Dinoprostone]] (PMID 15180920)
- [Resveratrol co-treated with 7-ketocholesterol] results in increased expression of IL1RN protein (PMID 24895526)
- Resveratrol inhibits the reaction [Lipopolysaccharides results in increased expression of IL1RN protein] (PMID 24707119)
- Resveratrol inhibits the reaction [[Tetradecanoylphorbol Acetate co-treated with Ionomycin] results in increased expression of IL2 protein] (PMID 16154495)
- [Coumestrol co-treated with Resveratrol] results in increased expression of IL20 mRNA (PMID 19167446)
- [Plant Extracts co-treated with Resveratrol] results in decreased expression of IL20RA mRNA (PMID 23557933)
- [Plant Extracts co-treated with Resveratrol] results in decreased expression of IL23A mRNA (PMID 23557933)
- [Plant Extracts co-treated with Resveratrol] results in decreased expression of IL24 mRNA (PMID 23557933)
- [Plant Extracts co-treated with Resveratrol] results in increased expression of IL27RA mRNA (PMID 23557933)
- [Plant Extracts co-treated with Resveratrol] results in decreased expression of IL2RG mRNA (PMID 23557933)
- [Plant Extracts co-treated with Resveratrol] results in decreased expression of IL3 mRNA (PMID 23557933)
- [Plant Extracts co-treated with Resveratrol] results in decreased expression of IL31 mRNA (PMID 23557933)
- [Plant Extracts co-treated with Resveratrol] results in decreased expression of IL34 mRNA (PMID 23557933)
- [Plant Extracts co-treated with Resveratrol] results in decreased expression of IL36B mRNA (PMID 23557933)
- [Plant Extracts co-treated with Resveratrol] results in decreased expression of IL36G mRNA (PMID 23557933)
- [Plant Extracts co-treated with Resveratrol] results in decreased expression of IL36RN mRNA (PMID 23557933)
- Fulvestrant inhibits the reaction [Resveratrol inhibits the reaction [TNF protein results in increased expression of IL6 mRNA]] (PMID 24771768)
- Fulvestrant inhibits the reaction [Resveratrol inhibits the reaction [TNF protein results in increased secretion of IL6 protein]] (PMID 24771768)
- Fulvestrant inhibits the reaction [[TNF protein co-treated with Resveratrol] promotes the reaction [NCOA2 protein binds to IL6 promoter]] (PMID 24771768)
- Fulvestrant inhibits the reaction [[TNF protein co-treated with Resveratrol] promotes the reaction [NCOA3 protein binds to IL6 promoter]] (PMID 24771768)
- Fulvestrant inhibits the reaction [[TNF protein co-treated with Resveratrol] promotes the reaction [NCOR2 protein binds to IL6 promoter]] (PMID 24771768)
- Fulvestrant inhibits the reaction [[TNF protein co-treated with Resveratrol] promotes the reaction [NMNAT1 protein binds to IL6 promoter]] (PMID 24771768)
- Fulvestrant inhibits the reaction [[TNF protein co-treated with Resveratrol] promotes the reaction [RCOR1 protein binds to IL6 promoter]] (PMID 24771768)
- Fulvestrant inhibits the reaction [[TNF protein co-treated with Resveratrol] promotes the reaction [RELA protein modified form binds to IL6 promoter]] (PMID 24771768)
- Fulvestrant inhibits the reaction [[TNF protein co-treated with Resveratrol] promotes the reaction [SIRT1 protein binds to IL6 promoter]] (PMID 24771768)
- garcinol inhibits the reaction [Resveratrol inhibits the reaction [TNF protein results in increased expression of IL6 mRNA]] (PMID 22748497)
- NCOA2 mutant form inhibits the reaction [Resveratrol inhibits the reaction [TNF protein results in increased expression of IL6 mRNA]] (PMID 24771768)
- NCOA3 mutant form inhibits the reaction [Resveratrol inhibits the reaction [TNF protein results in increased expression of IL6 mRNA]] (PMID 24771768)
- NMNAT1 mutant form inhibits the reaction [Resveratrol inhibits the reaction [TNF protein results in increased expression of IL6 mRNA]] (PMID 24771768)
- parthenolide inhibits the reaction [Resveratrol inhibits the reaction [TNF protein results in increased expression of IL6 mRNA]] (PMID 22748497)
- parthenolide inhibits the reaction [Resveratrol results in decreased expression of IL6 mRNA] (PMID 22748497)
- [Plant Extracts co-treated with Resveratrol] results in decreased expression of IL6 protein (PMID 23557933)
- RCOR1 mutant form inhibits the reaction [Resveratrol inhibits the reaction [TNF protein results in increased expression of IL6 mRNA]] (PMID 24771768)
- Resveratrol affects the reaction [TNF protein promotes the reaction [KAT2B protein binds to IL6 promoter]] (PMID 24771768)
- [Resveratrol co-treated with TLR2 protein] results in increased secretion of IL6 protein (PMID 24035785)
- [Resveratrol co-treated with TLR5 protein] results in increased secretion of IL6 protein (PMID 24035785)
- Resveratrol inhibits the reaction [7-ketocholesterol results in increased expression of IL6 protein] (PMID 24895526)
- Resveratrol inhibits the reaction [Glucose results in increased expression of IL6 mRNA] (PMID 27049278)
- Resveratrol inhibits the reaction [Glucose results in increased expression of IL6 protein] (PMID 20578705, 38156429, 39719253)
- Resveratrol inhibits the reaction [Hydrogen Peroxide results in increased expression of IL6 mRNA] (PMID 27049278)
- Resveratrol inhibits the reaction [IL6 protein results in increased phosphorylation of STAT3 protein] (PMID 17164350)
- Resveratrol inhibits the reaction [Linoleic Acids, Conjugated results in increased expression of IL6 mRNA] (PMID 18776171)
- Resveratrol inhibits the reaction [lipopolysaccharide, E coli O55-B5 results in increased expression of IL6 mRNA] (PMID 21756928)
- Resveratrol inhibits the reaction [[Lipopolysaccharides co-treated with Nicotine] results in increased expression of IL6 mRNA] (PMID 23199342)
- Resveratrol inhibits the reaction [Lipopolysaccharides results in increased expression of IL6 mRNA] (PMID 18209571, 20844277, 21371465)
- Resveratrol inhibits the reaction [Lipopolysaccharides results in increased expression of IL6 protein] (PMID 22493042, 24707119)
- Resveratrol inhibits the reaction [Lipopolysaccharides results in increased secretion of IL6 protein] (PMID 15135313, 20844277)
- Resveratrol inhibits the reaction [lipoteichoic acid results in increased secretion of IL6 protein] (PMID 23981542)
- Resveratrol inhibits the reaction [[nickel chloride results in increased abundance of Nickel] which results in increased expression of IL6 mRNA] (PMID 31943712)
- Resveratrol inhibits the reaction [Paraquat results in increased expression of IL6 protein] (PMID 22493042)
- Resveratrol inhibits the reaction [Particulate Matter results in increased secretion of IL6 protein] (PMID 29781141)
- Resveratrol inhibits the reaction [[Tetradecanoylphorbol Acetate co-treated with Calcimycin] results in increased expression of and results in increased secretion of IL6 protein] (PMID 19416633)
- Resveratrol inhibits the reaction [[Tetradecanoylphorbol Acetate co-treated with Calcimycin] results in increased expression of IL6 mRNA] (PMID 19416633)
- Resveratrol inhibits the reaction [TNF protein inhibits the reaction [NCOA3 protein binds to IL6 promoter]] (PMID 24771768)
- Resveratrol inhibits the reaction [TNF protein inhibits the reaction [RCOR1 protein binds to IL6 promoter]] (PMID 24771768)
- Resveratrol inhibits the reaction [TNF protein promotes the reaction [RELA protein modified form binds to IL6 promoter]] (PMID 24771768)
- Resveratrol inhibits the reaction [TNF protein promotes the reaction [SIRT1 protein binds to IL6 promoter]] (PMID 24771768)
- Resveratrol inhibits the reaction [TNF protein promotes the reaction [SIRT2 protein binds to IL6 promoter]] (PMID 24771768)
- Resveratrol inhibits the reaction [TNF protein results in increased expression of IL6 mRNA] (PMID 16973825, 22748497, 24771768)
- Resveratrol inhibits the reaction [TNF protein results in increased expression of IL6 protein] (PMID 22748497)
- Resveratrol inhibits the reaction [TNF protein results in increased secretion of IL6 protein] (PMID 24771768, 26066604)
- Resveratrol promotes the reaction [Lipopolysaccharides results in increased secretion of IL6 protein] (PMID 26335192)
- Resveratrol promotes the reaction [TNF protein promotes the reaction [NCOA2 protein binds to IL6 promoter]] (PMID 24771768)
- Resveratrol promotes the reaction [TNF protein promotes the reaction [NMNAT1 protein binds to IL6 promoter]] (PMID 24771768)
- Resveratrol results in decreased expression of and results in decreased secretion of IL6 protein (PMID 20463039)
- SIRT1 protein promotes the reaction [Resveratrol inhibits the reaction [Glucose results in increased expression of IL6 protein]] (PMID 39719253)
- SIRT1 protein promotes the reaction [Resveratrol results in decreased expression of and results in decreased secretion of IL6 protein] (PMID 20463039)
- [TNF protein co-treated with Resveratrol] promotes the reaction [RCOR1 protein binds to IL6 promoter] (PMID 24771768)
- [Coumestrol co-treated with Resveratrol] results in increased expression of IL6ST mRNA (PMID 19167446)
- [Plant Extracts co-treated with Resveratrol] results in decreased expression of IL9 mRNA (PMID 23557933)
- [Plant Extracts co-treated with Resveratrol] results in decreased expression of ILDR2 mRNA (PMID 23557933)
- [Plant Extracts co-treated with Resveratrol] results in increased expression of ILF3 mRNA (PMID 23557933)
- [Plant Extracts co-treated with Resveratrol] results in increased expression of ILKAP mRNA (PMID 23557933)
- [Coumestrol co-treated with Resveratrol] results in increased expression of IMMP1L mRNA (PMID 19167446)
- [Plant Extracts co-treated with Resveratrol] results in increased expression of IMPACT mRNA (PMID 23557933)
- [Plant Extracts co-treated with Resveratrol] results in decreased expression of INA mRNA (PMID 23557933)
- [Plant Extracts co-treated with Resveratrol] results in decreased expression of INCA1 mRNA (PMID 23557933)
- [Coumestrol co-treated with Resveratrol] results in increased expression of INCENP mRNA (PMID 19167446)
- [Plant Extracts co-treated with Resveratrol] results in decreased expression of INHA mRNA (PMID 23557933)
- [Plant Extracts co-treated with Resveratrol] results in decreased expression of INHBB mRNA (PMID 23557933)
- [Plant Extracts co-treated with Resveratrol] results in increased expression of INIP mRNA (PMID 23557933)
- Resveratrol inhibits the reaction [lead nitrate results in increased expression of INOS mRNA] (PMID 31682781)
- [Plant Extracts co-treated with Resveratrol] results in increased expression of INPP5A mRNA (PMID 23557933)
- [Plant Extracts co-treated with Resveratrol] results in increased expression of INPP5B mRNA (PMID 23557933)
- [Plant Extracts co-treated with Resveratrol] results in decreased expression of INPP5E mRNA (PMID 23557933)
- 6-chloro-2,3,4,9-tetrahydro-1H-carbazole-1-carboxamide inhibits the reaction [SIRT1 protein inhibits the reaction [Resveratrol promotes the reaction [Glucose results in increased secretion of INS protein]]] (PMID 21163946)
- INS protein results in decreased susceptibility to Resveratrol (PMID 20015842)
- Resveratrol inhibits the reaction [Glucose inhibits the reaction [INS protein results in increased secretion of Nitric Oxide]] (PMID 20960276)
- Resveratrol inhibits the reaction [IRS2 gene mutant form inhibits the reaction [INS protein results in increased expression of IRS2 protein]] (PMID 25808216)
- Resveratrol inhibits the reaction [IRS2 gene mutant form inhibits the reaction [INS protein results in increased phosphorylation of INSR protein]] (PMID 25808216)
